Organism: Mus musculus

Receptors in cell-cell communication lists:
- Gabbr1 (Gamma-aminobutyric acid type B receptor subunit 1): listed by CellChatDB v2; GABA-B signalling; non-protein signaling; PMID 32871173, 30541966
- Gabbr2 (Gamma-aminobutyric acid type B receptor subunit 2): listed by CellChatDB v2; GABA-B signalling; non-protein signaling; PMID 32871173, 30541966
- Gabra1+Gabrb2: listed by CellChatDB v2; GABA-A signalling; non-protein signaling; PMID 34417930, 23038269
- Gabra1+Gabrb2+Gabrd: listed by CellChatDB v2; GABA-A signalling; non-protein signaling; PMID 34417930, 23038269
- Gabra1+Gabrb2+Gabrg2: listed by CellChatDB v2; GABA-A signalling; non-protein signaling; PMID 34417930, 23038269
- Gabra1+Gabrb3: listed by CellChatDB v2; GABA-A signalling; non-protein signaling; PMID 34417930, 23038269
- Gabra1+Gabrb3+Gabrg2: listed by CellChatDB v2; GABA-A signalling; non-protein signaling; PMID 34417930, 23038269
- Gabra2+Gabrb3+Gabrg2: listed by CellChatDB v2; GABA-A signalling; non-protein signaling; PMID 34417930, 23038269
- Gabra3+Gabrb3+Gabre: listed by CellChatDB v2; GABA-A signalling; non-protein signaling; PMID 34417930, 23038269
- Gabra3+Gabrb3+Gabrg2: listed by CellChatDB v2; GABA-A signalling; non-protein signaling; PMID 34417930, 23038269
- Gabra3+Gabrb3+Gabrq: listed by CellChatDB v2; GABA-A signalling; non-protein signaling; PMID 34417930, 23038269
- Gabra4+Gabrb2+Gabrd: listed by CellChatDB v2; GABA-A signalling; non-protein signaling; PMID 34417930, 23038269
- Gabra4+Gabrb3+Gabrd: listed by CellChatDB v2; GABA-A signalling; non-protein signaling; PMID 34417930, 23038269
- Gabra4+Gabrb3+Gabrg2: listed by CellChatDB v2; GABA-A signalling; non-protein signaling; PMID 34417930, 23038269
- Gabra5+Gabrb3+Gabrg2: listed by CellChatDB v2; GABA-A signalling; non-protein signaling; PMID 34417930, 23038269
- Gabra6+Gabrb3+Gabrd: listed by CellChatDB v2; GABA-A signalling; non-protein signaling; PMID 34417930, 23038269
- Gabra6+Gabrb3+Gabrg2: listed by CellChatDB v2; GABA-A signalling; non-protein signaling; PMID 34417930, 23038269

Ligand: Slc6a11+Gad1